Representative anticancer antibiotics of anthracycline family
Hydroxyl regioisomerization of anthracycline catalyzed by a four-enzyme cascade. Zhuan Zhang, et al. Proc Natl Acad Sci U S A. 2017 Feb 14;114(7):1554-1559. PMC5321016, Fig. 1

Representative anticancer antibiotics of anthracycline family. (A) Structures of doxorubicin-like drugs and aclacinomycin A. (B) Biosynthetic pathway of kosinostatin (KST).
